dTDP-beta-D-mycarose (cpd09195) in ModelSEED biochemistry

formula C17H26N2O14P2, charge -2, mass 544.0; SMILES Cc1cn([C@H]2C[C@H](O)[C@@H](COP(=O)([O-])OP(=O)([O-])O[C@@H]3C[C@](C)(O)[C@H](O)[C@@H](C)O3)O2)c(=O)[nH]c1=O; InChIKey WILFWCJMOXHLEQ-RUJHFGLSSA-L

Synonyms: dTDP-D-mycarose; dTDP-alpha-D-mycarose

KEGG C12444; MetaCyc CPD-13957

Consumed in:
- Premithramycin A2' + dTDP-beta-D-mycarose <=> H+ + dTDP + Premithramycin A3 (rxn04550, EC 2.4.1.-)
- NADP + dTDP-beta-D-mycarose <=> NADPH + H+ + dTDP-(2R,4S,6S)-4,6-dihydroxy-2,4-dimethyloxan-3-one (rxn23257, EC 1.1.1.-)